Organism: Homo sapiens

Regulation collected from pathway and interaction resources:
CSNK2B (Casein kinase II subunit beta) activates [this gene product] [HPRD, HPRD-phos, PhosphoSite, SIGNOR; PMID 10931861, 11396975, 18452278, 18669648, 19413330, 19415658, 19651622, 19664995, 20068231, 20166139, 9478999]
RAB1A (Ras-related protein Rab-1A) activates [this gene product] [HINT, HPRD, SIGNOR; PMID 10903204, 22228731, 16473624]
GAK (Cyclin-G-associated kinase) acts on [this gene product] [HPRD, PhosphoPoint; PMID 16189514]
AR (Androgen receptor) regulates transcription of [this gene product] [HTRIdb; PMID 20610535]
Phosphorylation at Ser942 by CSNK2B [HPRD, KEA, SIGNOR; PMID 10931861, 11396975, 18452278, 18669648, 19413330, 19415658, 19651622, 19664995, 20068231, 20166139, 9478999]
Binding partners, no direction known: C1orf94 [HINT, HPRD; PMID 33961781, 16189514]; GABPB1 [HPRD, SPIKE; PMID 16189514]; GOLGA2 [BioGRID, HINT, HPRD, InnateDB; PMID 10931861, 9753325, 9150144, 9478999, 22792062]; SEC16A [HINT, InnateDB; PMID 22792062, 26496610]; STX5 [HINT, HPRD; PMID 10903204, 11927603]; TRAF3 [HINT, InnateDB; PMID 21903422, 22792062]

Intercellular roles and location: intracellular, transmembrane

Target: USO1
Identifier: O60763
Protein name: General vesicular transport factor p115